arsR regulon
Bacillus subtilis 168, CoryneRegNet 7

Regulator gene: BSU_25810, transcriptional regulator (ArsR-arsenate); skin element

Targets (1):
Operon starting at BSU_25810
  - arsR (BSU_25810), transcriptional regulator (ArsR-arsenate); skin element: site AAATAAATTGATTTATTT, experimental (DBTBS), PMID 9537360
